A KEGG ortholog group

Diseases:
Hereditary spastic paraplegia (H00266)
Multiple mitochondrial dysfunctions syndrome (H01894)

Functional classification:
KEGG Orthology (KO) > Brite Hierarchies > Protein families: genetic information processing > Mitochondrial biogenesis
Mitochondrial biogenesis > Mitochondrial quality control factors > Regulator of mitochondrial biogenesis > Proteins involved in Fe-S cluster biogenesis

The ortholog described above: NFU1 iron-sulfur cluster scaffold homolog, mitochondrial
KEGG ortholog K22074
Symbol: NFU1, HIRIP5

Genes in model organisms:
Homo sapiens (human): NFU1
Mus musculus (house mouse): Nfu1
Drosophila melanogaster (fruit fly): CG32500, CG32857, CG33502
Caenorhabditis elegans (nematode): nfu-1
Saccharomyces cerevisiae (budding yeast): NFU1
Arabidopsis thaliana (thale cress): NFU5, NFU4, NFU1
Rattus norvegicus (rat): Nfu1
Danio rerio (zebrafish): nfu1, zgc:110319
Schizosaccharomyces pombe (fission yeast): nfu1
Oryza sativa japonica (Japanese rice): 4332649, 4337851

Cross-references:
COG: COG0694

References:
Lorain S et al. Identification of human and mouse HIRA-interacting protein-5 (HIRIP5), two mammalian representatives in a family of phylogenetically conserved proteins with a role in the biogenesis of Fe/S proteins. Biochim Biophys Acta 1517:376-83 (2001) doi:10.1016/S0167-4781(00)00300-6
